Type: protein
Organism: Homo sapiens

Curated causal relations that act on it:
- GSK3B (Glycogen synthase kinase-3 beta) down-regulates [this protein] by binding.
  Evidence (PMID 21798082; Homo sapiens): Akt also promotes protein synthesis by phosphorylating and inactivating gsk3b, thus releasing the gsk3b-dependent inhibition of the eukariotic translation initiation factor 2b (eif2b).

Regulated entity: EIF2B1
Identifier: Q14232
Protein name: Translation initiation factor eIF2B subunit alpha